riboflavin synthase (At2g20690, UniProt Q9SKU8)

Organism: Arabidopsis thaliana
EC: 2.5.1.9

Reactions catalysed:
2 6,7-Dimethyl-8-(1-D-ribityl)lumazine => Riboflavin + 5-Amino-6-(D-ribitylamino)uracil